Protein complexes predicted from mass spectrometry experiments, hu.MAP 3.0, confidence level 6 of 6 (1 is the highest)
Organism: Homo sapiens

Complex 14004.1: SLURP1, SDSL
Complex 14005.1: SPINK7, SMPX
Complex 14006.1: CST8, LMO1, MN1, C1orf146, IQCF2
Complex 14007.1: SDHAF1, PLA2G1B, KLHL22, SCARF2
Complex 14008.1: AFF3, SYT2, TRMT10A
Complex 14009.1: SCAMP1, PLSCR1, EPHB6, TSPAN2, PRAF2, RTN2, ARL6IP5, RTN3, CYB5R3, CYP2A6, NCAM1, IL2RG, HSD17B2, DIO3, PLP1, REEP5, IFITM3, DAZAP2, ARL6IP1, MOG, RTN1, TMEM128, RNFT1, SVOPL, FAM241A, GPR119, TMEM170A, DYRK2, SCAMP4, REEP6, MIMS2, TMEM68, PRRT1, TMEM208, GPR88, REEP1, RTN4, MAN1C1, GDE1, RABAC1, SIGLEC9, LHFPL6
Complex 14010.1: VWA1, C11orf24, VAT1L
Complex 14011.1: HADHB, OPN3, SYNDIG1
Complex 14012.1: MAP1LC3B2, GABARAP, EPM2A, GABARAPL2, TBC1D25, GABARAPL1, ATG3, RWDD2A, ATG4B
Complex 14013.1: TMEM11, AGTR1, GPR180
Complex 14014.1: ADAM23, ADAM11, LGI1, IGFL3
Complex 14015.1: GAP43, CXCL6, C12orf75
Complex 14016.1: SSR2, MTRF1L, HEMK1
Complex 14017.1: DCST1, TLR9, KCNG1
Complex 14018.1: NDUFS8, NDUFA1, NDUFS4, NDUFB5, NDUFB3, NDUFA2, NDUFS5, NDUFS7, NDUFS2, NDUFS6, NDUFB1, NDUFS3, NDUFB6, NDUFA3, NDUFB4, NDUFB8, NDUFA7, NDUFC2, NDUFA10, NDUFB10, MT-ND1, MT-ND2, MT-ND4, MT-ND5, NDUFB7, NDUFV2, NDUFS1, UQCRC1, ETFB, UQCRFS1, NDUFV1, NDUFA8, NDUFV3, NDUFA6, NDUFA5, NDUFA9, TMEM126B, DNAJC30, ECSIT, NDUFAF3, ACAD9, NDUFB11, NDUFAF4, NDUFA13, NDUFA12, NDUFAF1, GOLT1B, NDUFB9
Complex 14019.1: SPATA31D3, PARM1, STEAP2, ZPLD1
Complex 14020.1: RAP2A, JOSD1
Complex 14021.1: MRPL30, STARD9
Complex 14022.1: YPEL5, DMRTB1, SPON1, WARS2
Complex 14023.1: ABCA8, CISD3, ABCA6, ABCA10
Complex 14024.1: HORMAD2, AVL9, HMCN1
Complex 14025.1: CALU, WNT1, ADM, PPP6R3, PODN, PASK
Complex 14026.1: ZNF292, SLAMF1, STOML1
Complex 14027.1: WASHC1, ETS2, ETV5, ETV1, UBE2E1, FOSB, DET1, STK40, COP1, TRIB2, UBE2E2, TRIB1
Complex 14028.1: NRDC, FMR1NB, METTL25
Complex 14029.1: STS, ASCL1, WNT8A
Complex 14030.1: RAB5IF, SLCO1B3, SLCO1B1
Complex 14031.1: PPP6C, ANKRD28, PPP6R2, PPP6R3, MRNIP, SPART, ANKRD44, ANKRD52, CTCFL, PPP6R1
Complex 14032.1: KRT86, KRT81, CROCC, EXOC4
Complex 14033.1: GSR, CA2, CSTB, RBKS
Complex 14034.1: TMSB4Y, LRSAM1, KCNH7
Complex 14035.1: DZIP1, DZIP1L, CBY1
Complex 14036.1: FAM133A, CPPED1, SSU72
Complex 14037.1: RAD54L, RTEL1
Complex 14038.1: MDC1, ASTE1, CCDC85A, BARD1, EBF3
Complex 14039.1: OR2A4, EPHX2
Complex 14040.1: NOBOX, FOXE3, C5orf22
Complex 14041.1: SMR3B, MGP, SAA2, ADCYAP1, LPO, TIMM10, ZBTB6, CYP2A13, PRR27, TIMM29, ACKR4, TIMM10B, TIMM9
Complex 14042.1: STK16, RIN3, SPRY4
Complex 14043.1: EML1, EML2, EML6, NEK9, EML4
